Pathway: glycolysis
Organism: Streptococcus pneumoniae (strain ATCC BAA-255 / R6)

Class: Carbohydrate degradation

Sub-pathway: D-glyceraldehyde 3-phosphate and glycerone phosphate from D-glucose
Step 2 of 4: Glucose-6-phosphate isomerase, gene pgi (spr1882), UniProt Q8DN74, EC 5.3.1.9
  alpha-D-glucose 6-phosphate = beta-D-fructose 6-phosphate [RHEA:11816]
  Location: Cytoplasm
  Function: Catalyzes the reversible isomerization of glucose-6-phosphate to fructose-6-phosphate.
  Evidence for the pathway: by sequence model
Step 3 of 4: ATP-dependent 6-phosphofructokinase, gene pfkA (spr0796), UniProt Q8DQ85, EC 2.7.1.11
  beta-D-fructose 6-phosphate + ATP = beta-D-fructose 1,6-bisphosphate + ADP + H(+) [RHEA:16109]
  Cofactors: Mg(2+)
  Regulation: Allosterically activated by ADP and other diphosphonucleosides, and allosterically inhibited by phosphoenolpyruvate.
  Location: Cytoplasm
  Evidence for the pathway: by sequence model
Step 4 of 4: Fructose-bisphosphate aldolase, gene fba (spr0530), UniProt P0A4S2, EC 4.1.2.13
  beta-D-fructose 1,6-bisphosphate = D-glyceraldehyde 3-phosphate + dihydroxyacetone phosphate [RHEA:14729]
  Cofactors: Zn(2+)

Sub-pathway: D-glyceraldehyde 3-phosphate from glycerone phosphate
Step 1 of 1: Triosephosphate isomerase, gene tpiA (spr1432), UniProt P66943, EC 5.3.1.1
  D-glyceraldehyde 3-phosphate = dihydroxyacetone phosphate [RHEA:18585]
  Location: Cytoplasm
  Evidence for the pathway: by sequence model

Sub-pathway: pyruvate from D-glyceraldehyde 3-phosphate
Step 2 of 5: Phosphoglycerate kinase, gene pgk (spr0441), UniProt Q8DQX8, EC 2.7.2.3
  (2R)-3-phosphoglycerate + ATP = (2R)-3-phospho-glyceroyl phosphate + ADP [RHEA:14801]
  Location: Cytoplasm
  Evidence for the pathway: by sequence model
Step 3 of 5: 2,3-bisphosphoglycerate-dependent phosphoglycerate mutase, gene gpmA (spr1499), UniProt P0A3Y4, EC 5.4.2.11
  (2R)-2-phosphoglycerate = (2R)-3-phosphoglycerate [RHEA:15901]
  Evidence for the pathway: by sequence model
Step 4 of 5: Enolase, gene eno (spr1036), UniProt Q8DPS0, EC 4.2.1.11
  (2R)-2-phosphoglycerate = phosphoenolpyruvate + H2O [RHEA:10164]
  Cofactors: Mg(2+)
  Location: Cytoplasm. Secreted. Cell surface
  Function: Catalyzes the reversible conversion of 2-phosphoglycerate (2-PG) into phosphoenolpyruvate (PEP). It is essential for the degradation of carbohydrates via glycolysis.
  Evidence for the pathway: by sequence model
